Vitamin B6 metabolism in Chlamydomonas reinhardtii
Subsystem of iRC1080, a genome-scale metabolic model of Chlamydomonas reinhardtii. It holds 13 reactions and 11 genes.

1. Pyridoxal 5-phosphate synthase (PYDXS), EC 4.3.3.6
   Glyceraldehyde 3-phosphate + L-Glutamine + D-Ribulose 5-phosphate → L-Glutamate + 3 H2O + H+ + Phosphate + Pyridoxal 5'-phosphate  (cytosol)
   Genes: CRv4_Au5_s15_g5929_t1 and CRv4_Au5_s3_g10491_t1

2. Pyridoxal 5-phosphate phosphatase (PYDXPP), EC 3.1.3.74
   H2O + Pyridoxal 5'-phosphate → Phosphate + Pyridoxal  (cytosol)
   Genes: CRv4_Au5_s3_g10524_t1 or CRv4_Au5_s10_g407_t1 or CRv4_Au5_s6_g12827_t1 or CRv4_Au5_s6_g12827_t2

3. Pyridoxal:oxygen 4-oxidoreductase (PYDXDH_1), EC 1.2.3.8
   H2O + O2 + Pyridoxal → 4-Pyridoxate + Hydrogen peroxide + H+  (cytosol)
   Genes: CRv4_Au5_s18_g7940_t1

4. Pyridoxal kinase (PYDXK), EC 2.7.1.35
   ATP + Pyridoxal → ADP + H+ + Pyridoxal 5'-phosphate  (cytosol)
   Genes: CRv4_Au5_s3_g10627_t1

5. Pyridoxine:NADP+ 4-oxidoreductase (PYDXOR), EC 1.1.1.65
   H+ + Nicotinamide adenine dinucleotide phosphate - reduced + Pyridoxal ⇌ Nicotinamide adenine dinucleotide phosphate + Pyridoxine  (cytosol)
   Genes: CRv4_Au5_s18_g8000_t1

6. Pyridoxine kinase (PYDXNK), EC 2.7.1.35
   ATP + Pyridoxine → ADP + H+ + Pyridoxine 5'-phosphate  (cytosol)
   Genes: CRv4_Au5_s3_g10627_t1

7. Pyridoxine 5'-phosphate oxidase (PDX5POi), EC 1.4.3.5
   O2 + Pyridoxine 5'-phosphate → Hydrogen peroxide + Pyridoxal 5'-phosphate  (cytosol)
   Genes: CRv4_Au5_s2_g8702_t1 or CRv4_Au5_s8_g15027_t1

8. Pyridoxine 5-phosphate phosphatase (PDXPP), EC 3.1.3.74
   H2O + Pyridoxine 5'-phosphate → Phosphate + Pyridoxine  (cytosol)
   Genes: CRv4_Au5_s3_g10524_t1 or CRv4_Au5_s10_g407_t1 or CRv4_Au5_s6_g12827_t1 or CRv4_Au5_s6_g12827_t2

9. Pyridoxine oxidase (PYDXNO), EC 1.1.3.12, 1.4.3.5
   O2 + Pyridoxine → Hydrogen peroxide + Pyridoxal  (cytosol)
   Genes: CRv4_Au5_s2_g8702_t1 or CRv4_Au5_s8_g15027_t1

10. Pyridoxamine 5'-phosphate oxidase (PYAM5PO), EC 1.4.3.5
   H2O + O2 + Pyridoxamine 5'-phosphate → Hydrogen peroxide + Ammonium + Pyridoxal 5'-phosphate  (cytosol)
   Genes: CRv4_Au5_s2_g8702_t1 or CRv4_Au5_s8_g15027_t1

11. Hypothetical enyme (HYPOE), EC 3.1.3.74
   H2O + Pyridoxamine 5'-phosphate → Phosphate + Pyridoxamine  (cytosol)
   Genes: CRv4_Au5_s3_g10524_t1 or CRv4_Au5_s10_g407_t1 or CRv4_Au5_s6_g12827_t1 or CRv4_Au5_s6_g12827_t2

12. Pyridoxamine kinase (PYDAMK), EC 2.7.1.35
   ATP + Pyridoxamine → ADP + H+ + Pyridoxamine 5'-phosphate  (cytosol)
   Genes: CRv4_Au5_s3_g10627_t1

13. Pyridoxamine:oxygen oxidoreductase (deaminating) (PYDXO_1), EC 1.4.3.5
   H2O + O2 + Pyridoxamine → Hydrogen peroxide + Ammonium + Pyridoxal  (cytosol)
   Genes: CRv4_Au5_s2_g8702_t1 or CRv4_Au5_s8_g15027_t1